Phytonadiol (cpd12844) in ModelSEED biochemistry

formula C31H48O2, charge 0, mass 452.0; SMILES C/C(=C\Cc1c(C)c(O)c2ccccc2c1O)CCC[C@H](C)CCC[C@H](C)CCCC(C)C; InChIKey BUFJIHPUGZHTHL-NKFFZRIASA-N

Synonyms: 2-methyl-3-[(2E,7R,11R)-3,7,11,15-tetramethylhexadec-2-en-1-yl]naphthalene-1,4-diol; 2-methyl-3-phytyl-1,4-naphthoquinol; Phylloquinol; Vitamin K1 hydroquinone; phylloquinol; vitamin K1 hydroquinone

KEGG C03313; MetaCyc CPD-12831; ChEBI 28433

Formed in:
- S-Adenosyl-L-methionine + 2dmmq7 <=> S-Adenosyl-homocysteine + Phytonadiol (rxn06832, EC 2.1.1.-)
- Vitamin K1 + AH2 <=> A + Phytonadiol (rxn11994, EC 1.6.5.2)
- H2O + H+ + Vitamin K1 oxide + Gla protein <=> O2 + CO2 + Phytonadiol + Gla protein precursor (rxn12005, EC 4.1.1.90)
- S-Adenosyl-L-methionine + 3-phytyl-1,4-naphtoquinol <=> S-Adenosyl-homocysteine + H+ + Phytonadiol (rxn24312, EC 2.1.1.329)
- Quinate + Vitamin K1 <=> 5-Dehydroquinate + Phytonadiol (rxn35592, EC 1.1.5.8)
- H+ + Vitamin K1 + Reduced nicotinamide riboside <=> N-Ribosylnicotinamide + Phytonadiol (rxn35608, EC 1.10.99.2)
- 2 H2S2O3 + Vitamin K1 <=> Tetrathionate + Phytonadiol (rxn35651, EC 1.8.5.2)
- H2O + D-Alanine + Vitamin K1 <=> NH3 + Pyruvate + Phytonadiol (rxn36671, EC 1.4.5.-)
- S-Dihydroorotate + Vitamin K1 <=> Orotate + Phytonadiol (rxn36696, EC 1.3.5.2)
- D-Lactate + Vitamin K1 <=> Pyruvate + Phytonadiol (rxn36705, EC 1.1.-.-)
- L-Malate + Vitamin K1 <=> Oxaloacetate + Phytonadiol (rxn36757, EC 1.1.5.4)
- NADPH + H+ + Vitamin K1 <=> NADP + Phytonadiol (rxn36783, EC 1.6.5.2)
- NADH + H+ + Vitamin K1 <=> NAD + Phytonadiol (rxn36857, EC 1.6.5.2)
- Formate + H+ + Vitamin K1 <=> CO2 + Phytonadiol (rxn37048, EC 1.1.5.6)
- Glycerol-3-phosphate + Vitamin K1 <=> Glycerone-phosphate + Phytonadiol (rxn37445, EC 1.1.5.3)
- Shikimate + Vitamin K1 <=> 3-Dehydroshikimate + Phytonadiol (rxn37547, EC 1.1.5.8)
- Vitamin K1 + Red-Thioredoxin <=> Phytonadiol + Ox-Thioredoxin (rxn46123, EC 1.1.4.-)
- H+ + Vitamin K1 + NADH-P-OR-NOP <=> Phytonadiol + NAD-P-OR-NOP (rxn47637)
- H2O + H+ + Vitamin K1 oxide + CPD-11500 <=> O2 + CO2 + Phytonadiol + Protein-alpha-L-Glutamates (rxn48044, EC 4.1.1.90)
- H2O + H+ + Vitamin K1 oxide + 4-carboxy-L-glutamyl-[protein] <=> O2 + CO2 + Phytonadiol + L-glutamyl-[protein] (rxn52031)
Consumed in:
- Phytonadiol => 2 H+ + Vitamin K1 (rxn06494, EC 1.6.5.-)
- Phenylglyoxylyl-CoA + 2 Phytonadiol => H2O + Phenylacetyl-CoA + 2 Vitamin K1 (rxn35635, EC 1.17.5.1)
- H+ + Nitrate + Phytonadiol => H2O + Nitrite + Vitamin K1 (rxn37044, EC 1.7.5.1)
- Phytonadiol + 7,9,9'-tricis-Neurosporene => Vitamin K1 + 9,9'-Di-cis-zeta-carotene (rxn37053)
- Phytonadiol + 7,9,7',9'-Tetra-cis-lycopene => Vitamin K1 + 7,9,9'-tricis-Neurosporene (rxn37058)
- O2 + Methane + Phytonadiol => H2O + Methanol + Vitamin K1 (rxn37113, EC 1.14.18.3)
- 2 Phytonadiol + 7,9,7',9'-Tetra-cis-lycopene => 2 Vitamin K1 + 9,9'-Di-cis-zeta-carotene (rxn37128, EC 1.3.5.6)
- Protein disulfide + Phytonadiol <=> Vitamin K1 + Protein dithiol (rxn54348)
- Phytonadiol + Protein-Ox-Disulfides <=> Vitamin K1 + Protein-Red-Disulfides (rxn59794)